Propanoate metabolism in Pseudomonas aeruginosa UCBPP-PA14
Subsystem of Pseudomonas aeruginosa PA14 (BioModels MODEL2205090001), a genome-scale metabolic model of Pseudomonas aeruginosa UCBPP-PA14. It holds 13 reactions and 24 genes.
The model assigns no subsystems; reactions are grouped by the KEGG pathway of their KEGG reaction, so a group may be only a fragment of its pathway.

1. Aldose reductase (methylglyoxal) (ALR2), EC 1.1.1.-, 1.1.1.346
   H+ + Methylglyoxal + NADPH => Acetol + NADP+  (cytosol)
   Genes: PA14_09980 or PA14_42050 or PA14_53850

2. (S)-Methylmalonate semialdehyde:NAD+ oxidoreductase (CoA-propanoylating) (MMTSAO), EC 1.2.1.27, 1.2.1.18
   CoA + NAD+ + (S)-Methylmalonate semialdehyde => CO2 + NADH + Propanoyl-CoA  (cytosol)
   Genes: PA14_01600 or PA14_54620

3. 2-methylcitrate synthase (MCITS), EC 2.3.3.5
   H2O + Oxaloacetate + Propanoyl-CoA => 2-Methylcitrate + CoA + H+  (cytosol)
   Genes: PA14_53950

4. 2-methylcitrate dehydratase (MCITD), EC 4.2.1.79
   2-Methylcitrate => Cis-2-Methylaconitate + H2O  (cytosol)
   Genes: PA14_54000

5. 2-methylisocitrate dehydratase (MICITDr), EC 4.2.1.99, 4.2.1.3
   Cis-2-Methylaconitate + H2O <=> Methylisocitrate  (cytosol)
   Genes: PA14_53970

6. Methylisocitrate lyase (MCITL2), EC 4.1.3.30
   Methylisocitrate <=> Pyruvate + Succinate  (cytosol)
   Genes: PA14_53940

7. B alanine pyruvate aminotransferase (APATr), EC 2.6.1.18
   Beta-Alanine + Pyruvate <=> L-Alanine + Malonate semialdehyde  (cytosol)
   Genes: PA14_01620

8. Methylmalonate-semialdehyde dehydrogenase (malonic semialdehyde) (MMSAD3), EC 1.2.1.-, 1.2.1.18, 1.2.1.27
   CoA + Malonate semialdehyde + NAD+ => Acetyl-CoA + CO2 + NADH  (cytosol)
   Genes: PA14_01600

9. Acetyl-CoA C-acetyltransferase (ACACT1r), EC 2.3.1.9, 2.3.1.16
   2 Acetyl-CoA <=> Acetoacetyl-CoA + CoA  (cytosol)
   Genes: PA14_63250 or PA14_19430 or PA14_38630 or PA14_26010 or PA14_42090 or PA14_17880 or PA14_31530

10. Acetyl-CoA carboxylase (ACCOAC), EC 6.4.1.2, 6.3.4.14
   Acetyl-CoA + ATP + Bicarbonate => ADP + H+ + Malonyl-CoA + Phosphate  (cytosol)
   Genes: PA14_17270 and PA14_64100 and PA14_64110 and PA14_23860

11. Phosphate acetyltransferase (PTA2), EC 2.3.1.8, 2.3.1.222
   Phosphate + Propanoyl-CoA => CoA + Propanoyl phosphate  (cytosol)
   Genes: PA14_53480

12. 2-Methyl-3-oxopropanoate:NAD+ oxidoreductase (CoA-propanoylating) (rxn00671), EC 1.2.1.27, 1.2.1.18
   3-Oxo-2-methylpropanoate + NAD+ + CoA <=> NADH + CO2 + Propanoyl-CoA  (cytosol)
   Genes: PA14_18120 or PA14_01600 or PA14_54620

13. 1-Aminocyclopropane-1-carboxylate endolyase (deaminating) (rxn00738), EC 3.5.99.7
   1-Aminocyclopropane-1-carboxylate + H2O => Ammonium + 2-Oxobutanoate  (cytosol)
   Genes: PA14_24190